AGPS (Alkyldihydroxyacetonephosphate synthase, peroxisomal, P97275), Cavia porcellus

Lipid metabolism enzyme curated in SwissLipids (SLP:000000212). Curated reactions: 1.

1. hexadecan-1-ol + 1-hexadecanoylglycerone 3-phosphate => hexadecanoate + H+ + 1-hexadecylglycerone 3-phosphate (RHEA:40660)